Relations of Homo sapiens NOL7 in Comparative Toxicogenomics Database, through Pathway Commons
This database curates links between chemicals and genes. Its gene-to-gene pairs are inferred by rule, often only because both genes are linked to the same chemical, so the cited papers may not show a direct effect.

NOL7 has its expression controlled by NAT10 [PMID 35877022].
NOL7 has its state changed by OGA.
NOL7 is affected by CGP 52608 [PMID 28238834]; FR900359 [PMID 37730182]; Glyphosate [PMID 35377194]; aflatoxin B1 [PMID 27153756]; bisphenol A [PMID 21786754, 25181051, 25912373, 30903817]; chloropicrin [PMID 26352163]; cobalt dichloride [PMID 19376846]; copper(II) sulfate [PMID 19549813]; cyclosporin A [PMID 20106945, 27989131]; doxorubicin [PMID 29803840]; enzyme inhibitor [PMID 23301498]; formaldehyde [PMID 23649840]; hydrogen peroxide [PMID 20044591]; menadione [PMID 20044591]; methyl methanesulfonate [PMID 23649840]; methylparaben [PMID 31745603]; perfluorononanoic acid [PMID 25812627]; perfluorooctane-1-sulfonic acid [PMID 25812627]; perfluorooctanoic acid [PMID 25812627]; ribonucleotide; valproic acid [PMID 23179753, 25979313, 27188386, 29154799].
NOL7 is in a complex with RORA.